Prph: innate immunity interactions
Curated in InnateDB. Organism: Mus musculus.

Phosphorylation of Prph by AKT1 (phosphorylation reaction; AKT1 as enzyme, Prph as enzyme target). in-gel kinase assay, PMID 17569669